MNXR116256: ribose-5-phosphate:ammonia ligase (ADP-forming)

Reaction: alpha-D-ribofuranose 5-phosphate + ATP + NH4(+) = 5-phospho-beta-D-ribosylamine + 3 H(+) + ADP + phosphate
Mass and charge balanced.
Compounds:
- alpha-D-ribofuranose 5-phosphate (MNXM1363910; chebi:18189), C5H11O8P, charge 0, SMILES O=P(O)(O)OC[C@H]1O[C@H](O)[C@H](O)[C@@H]1O
- ATP (MNXM3; chebi:30616), C10H12N5O13P3, charge -4, SMILES NC1=NC=NC2=C1N=CN2[C@@H]1O[C@H](COP(=O)([O-])OP(=O)([O-])OP(=O)([O-])[O-])[C@@H](O)[C@H]1O
- NH4(+) (MNXM729302; chebi:28938), H4N, charge 1, SMILES [H][N+]([H])([H])[H]
- 5-phospho-beta-D-ribosylamine (MNXM1363982; chebi:58681), C5H11NO7P, charge -1, SMILES [NH3+][C@@H]1O[C@H](COP(=O)([O-])[O-])[C@@H](O)[C@H]1O
- H(+) (MNXM1; mnx:PROTON), H, charge 1, SMILES [H+]
- ADP (MNXM40333; chebi:456216), C10H12N5O10P2, charge -3, SMILES NC1=NC=NC2=C1N=CN2[C@@H]1O[C@H](COP(=O)([O-])OP(=O)([O-])[O-])[C@@H](O)[C@H]1O
- phosphate (MNXM9; chebi:43474), HO4P, charge -2, SMILES [H]OP(=O)([O-])[O-]
EC numbers: 6.3.4.7 (ribose-5-phosphate--ammonia ligase)

The same reaction in each source database:
- KEGG R01053 (ribose-5-phosphate:ammonia ligase (ADP-forming)): ATP + D-Ribose 5-phosphate + Ammonia <=> ADP + Orthophosphate + 5-Phosphoribosylamine
- MetaCyc RIBOSE-5-PHOSPHATE--AMMONIA-LIGASE-RXN: ATP + D-ribofuranose 5-phosphate + ammonium => ADP + phosphate + 5-phospho-beta-D-ribosylamine + H+
- Rhea 13777: D-ribose 5-phosphate + NH4(+) + ATP = 5-phospho-beta-D-ribosylamine + ADP + phosphate + H(+)
- ModelSEED rxn00774 (Ribose-5-phosphate:ammonia ligase (ADP-forming); 5-phosphoribosylamine synthetase; R01053; ammonia-ribose 5-phosphate aminotransferase; ribose 5-phosphate aminotransferase; ribose-5-phosphate-ammonia ligase; ribose-5-phosphate:ammonia ligase (ADP-forming)): ATP + NH3 + ribose-5-phosphate = ADP + Phosphate + H+ + 5-Phosphoribosylamine
- ModelSEED rxn15112 (Ribose-5-phosphate:ammonia ligase (ADP-forming); R01053): ATP + NH3 + alpha-D-Ribose 5-phosphate = ADP + Phosphate + H+ + 5-Phosphoribosylamine
- ModelSEED rxn45985: ATP + ribose-5-phosphate + NH4+ = ADP + Phosphate + H+ + 5-Phosphoribosylamine
